Ortholog: putrescine transport system ATP-binding protein
KEGG ortholog K11076
Symbol: potG, spuF
EC: 7.6.2.16

Pathways:
  ABC transporters (map02010)

Functional classification:
  KEGG Orthology (KO) > Brite Hierarchies > Protein families: signaling and cellular processes > Transporters
  Enzymes > 7. Translocases > 7.6  Catalysing the translocation of other compounds > 7.6.2  Linked to the hydrolysis of a nucleoside triphosphate > 7.6.2.16  ABC-type putrescine transporter
  Transporters > ABC transporters, prokaryotic type > Mineral and organic ion transporters > Putrescine transporter

Genes in model organisms:
  Escherichia coli K-12 MG1655: potG
  Pseudomonas aeruginosa PAO1: spuF

Cross-references:
  COG: COG3842
  TC: 3.A.1.11.2

References:
  Pistocchi R et al. Characteristics of the operon for a putrescine transport system that maps at 19 minutes on the Escherichia coli chromosome. J Biol Chem 268:146-52 (1993) PMID:8416922
